Reaction: NAD+ + 2-Buten-1-ol <-> NADH + H+ + 2-Butenal (SABIO-RK)

Rattus norvegicus: alcohol dehydrogenase (EC 1.1.1.1), Adh5 (P12711). Source: Characterization of three isoenzymes of rat alcohol dehydrogenase. Tissue distribution and physical and enzymatic properties (PMID 3816781).
  - 2-Buten-1-ol + NAD+ => 2-Butenal + NADH; tissue liver; rate law Michaelis-Menten; pH 10, 25 °C; kcat 5.833 s^-1, Km(2-Buten-1-ol) 0.06 M, kcat/Km(2-Buten-1-ol) 96.67 M^-1 s^-1
  - 2-Buten-1-ol + NAD+ => NADH + 2-Butenal; rate law Michaelis-Menten; pH 10, 25 °C; kcat/Km(2-Buten-1-ol) 4833 M^-1 s^-1, Km(2-Buten-1-ol) 0.00035 M, kcat 1.667 s^-1